Androgen deprivation therapy
Type: stimulus
Organism: Homo sapiens
Identifier: SIGNOR-ST31

Targets:
- Androgen deprivation therapy (stimulus) down-regulates the activity of androgen (small molecule). PMID 30312731